Pathway figure: AD pathway with target genes of upregulated miRNAs highlighted
Paper: MicroRNAs Modulate the Pathogenesis of Alzheimer’s Disease: An In Silico Analysis in the Human Brain. Agnese Gugliandolo, et al. Genes (Basel). 2020 Sep;11(9):983. PMC7564652, F3
Automatic matches of the figure's words to Homo sapiens gene names (unchecked): ACD, APP, AFP, FES, RTN4, NCSTN, IDE, LPL, FADD, CASP9, CASP3, APAF1, SNCA, TRAF2, ABO, APC, TUBB, BAGE, INS
Automatic matches of the figure's words to Mus musculus gene names (unchecked): Acd, App, Afp, Fes, Rtn4, Ncstn, Ide, ap, Lpl, Fadd, Casp9, Casp3, Apaf1, Snca, Traf2, Abo, te, pn, dm, Apc, thf, Il1

Caption: AD pathway with target genes of upregulated miRNAs highlighted. The schema represents the AD pathway in KEGG. The green scale represents the proteins encoded by genes known to be targets of the upregulated miRNAs. A darker color green, indicates a greater number of miRNAs that target the genes encoding that specific protein. If the protein is white, no miRNA targets any gene there. In particular, given that miRNAs are upregulated in our analysis, we can expect these genes to be downregulated.
